MNXR199905: reaction in the MetaNetX namespace

Reaction: (2S)-4-propylidenepyrrolidine-2-carboxy-adenylate (MNXM1559808) + a holo SibD non-ribosomal peptide synthase (MNXM1563111) = (2S)-4-propylidenepyrrolidine-2-carboxy-[SibD non-ribosomal peptide synthase] (MNXM1562855) + H(+) (MNXM1) + AMP (MNXM728294)
Mass and charge balanced.
Compounds:
- (2S)-4-propylidenepyrrolidine-2-carboxy-adenylate (MNXM1559808; metacycM:CPD-25720), C18H24N6O8P, charge -1, SMILES CC/C=C1\CN[C@H](C(=O)OP(=O)([O-])OC[C@H]2O[C@@H](N3C=NC4=C(N)N=CN=C43)[C@H](O)[C@@H]2O)C1
- a holo SibD non-ribosomal peptide synthase (MNXM1563111; metacycM:SibD-NRPS), C14H25N3O8PS*2, charge -1, SMILES [*]N[C@@H](COP(=O)([O-])OCC(C)(C)[C@@H](O)C(=O)NCCC(=O)NCCS)C([*])=O
- (2S)-4-propylidenepyrrolidine-2-carboxy-[SibD non-ribosomal peptide synthase] (MNXM1562855; metacycM:Dihydropyrrole-SibD), C22H36N4O9PS*2, charge -1, SMILES [*]N[C@@H](COP(=O)([O-])OCC(C)(C)[C@@H](O)C(=O)NCCC(=O)NCCSC(=O)[C@@H]1C/C(=C/CC)CN1)C([*])=O
- H(+) (MNXM1; mnx:PROTON), H, charge 1, SMILES [H+]
- AMP (MNXM728294; chebi:456215), C10H12N5O7P, charge -2, SMILES NC1=NC=NC2=C1N=CN2[C@@H]1O[C@H](COP(=O)([O-])[O-])[C@@H](O)[C@H]1O

The same reaction in each source database:
- MetaCyc RXN-23234: (2S)-4-propylidenepyrrolidine-2-carboxy-adenylate + a holo SibD non-ribosomal peptide synthase => (2S)-4-propylidenepyrrolidine-2-carboxy-[SibD non-ribosomal peptide synthase] + AMP + H+
